Profile of ceritinib in the treatment of ALK+ metastatic non-small-cell lung cancer
Profile of ceritinib in the treatment of ALK+ metastatic non-small-cell lung cancer. Mark W Burns, et al. Lung Cancer (Auckl). 2015;6:35-42. PMC5217515, F2

Inappropriate activation of the ALK pathway results in uncontrolled tumor growth and proliferation.Note: Ceritinib acts to inhibit phosphorylation of the EML4–ALK kinase domain, deactivating downstream growth pathways and inhibiting tumor proliferation.Abbreviations: ALK, anaplastic lymphoma kinase; EML4, echinoderm microtubule-associated protein-like 4.
